Curated chemical-gene interactions, Comparative Toxicogenomics Database
Organism: Homo sapiens

The compound results in increased secretion of protein alternative form:
- INS (PMID 12073167)

The compound results in increased expression of protein alternative form:
- POMC (PMID 10481831)

Interactions in context:
- SCT protein results in decreased activity of the compound (PMID 8930176)

Effects on cell and tissue processes:
- the compound results in increased histamine secretion mediated by immunoglobulin, in Plasma (PMID 6469082)
- SCT protein inhibits the reaction [the compound results in increased histamine secretion mediated by immunoglobulin], in Stomach (PMID 8930176)
- the compound results in increased regulation of heart rate, in Heart (PMID 18071677)

Compound: Pentagastrin (MeSH D010418)
